Pathway figure: Focused Review of Synthetic Applications of Lawesson’s Reagent in Organic Synthesis
Paper: A Focused Review of Synthetic Applications of Lawesson’s Reagent in Organic Synthesis. Hena Khatoon, et al. Molecules. 2021 Nov;26(22):6937. PMC8618327, S30

Caption: Synthetic pathway to prepare N-alkylbenzisoselenazolthiones (98).
